Pathway: 1,6-anhydro-N-acetylmuramate degradation
Organism: Pseudomonas fluorescens (strain ATCC BAA-477 / NRRL B-23932 / Pf-5)

Class: Amino-sugar metabolism

Member: Anhydro-N-acetylmuramic acid kinase, gene anmK (PFL_5609), UniProt Q4K515, EC 2.7.1.170
  1,6-anhydro-N-acetyl-beta-muramate + ATP + H2O = N-acetyl-D-muramate 6-phosphate + ADP + H(+) [RHEA:24952]
  Evidence for the pathway: by sequence model
